Relations of Homo sapiens SMAD2 in PhosphoSitePlus, through Pathway Commons

SMAD2 has its phosphorylation controlled by BMPR1B [PMID 8980228, 9136927, 9346908, 9346966, 11043574, 11752631 and 41 more]; CAMK2A [PMID 11027280, 11879191]; CDK2 [PMID 10197981, 12193595, 19115199, 20659902, 21477078, 27014871 and 5 more]; GRK2 [PMID 16121194]; MAPK1 [PMID 9620846, 10197981, 12193595, 15520018, 16156666, 17035229 and 13 more]; MAPK3 [PMID 9620846, 10197981, 12193595, 15520018, 16156666, 17035229 and 37 more]; NLK [PMID 10197981, 12193595, 19115199, 27014871, 27153775, 31995604 and 3 more]; OXSR1 [PMID 10197981, 12193595, 15520018, 19914168, 19917253, 21477078 and 4 more]; PAK2 [PMID 8980228, 9136927, 9346908, 9346966, 11043574, 11879191 and 36 more]; TGFBR1 [PMID 8980228, 9136927, 9335507, 9346908, 9346966, 9865696 and 48 more].
SMAD2 has its state changed by MAPK1 [PMID 9620846, 10197981, 10934479, 11294908, 12193595, 12592392 and 19 more]; MAPK3 [PMID 9620846, 10197981, 10934479, 11294908, 12193595, 12592392 and 43 more]; TGFBR1 [PMID 8980228, 9136927, 9335507, 9346908, 9346966, 9865696 and 49 more].